DYNLL1 (dynein, light chain, LC8-type 1)
Signalling relations curated in SPIKE. Organism: Homo sapiens.

- Member of: dynein (complex)
- Upstream: ULK1 inhibits (-) the regulation of AMBRA1 by DYNLL1 by phosphorylation, acting on DYNLL1 [Di Bartolomeo 2010, PMID 20921139]
- Downstream: DYNLL1 inhibits (-) BCL2L11 by physical interaction [Day 2004, PMID 14561217] [Puthalakath 1999, PMID 10198631]
- Downstream: DYNLL1 inhibits (-) AMBRA1 by physical interaction. brings complex of AMBRA1/beclin/Vps34 etc to dynein at MT [Di Bartolomeo 2010, PMID 20921139]
- Interacts with: VIM (IP) [PMID 16713569]; NEK6 (Y2H) [PMID 17145710, 17353931]; HLA-B (Y2H) [PMID 17145710]; GRB2 (Y2H) [PMID 17145710]; GAPDH (IP) [PMID 16713569]; ZHX1 (IP) [PMID 16169070, 16713569]; BCAS1 (Y2H) [PMID 17145710, 17353931]; DYNLL2 (Y2H) [PMID 17145710]; DDX3X (IP) [PMID 17353931]; ERG28 (IP) [PMID 16169070]; PAX6 (Y2H) [PMID 16098226]; SNCG (Y2H) [PMID 17145710, 17353931]; DYNLL1 (Y2H) [PMID 16169070]; DYNLL1 (Y2H) [PMID 16169070]; CCR5 (Y2H) [PMID 17145710]; DLG4 (IP) [PMID 16713569]; DNAJB9 (IP) [PMID 16169070]; COXFA4L2 (Y2H) [PMID 16169070]; CHD5 (Y2H) [PMID 17145710]; PABPC1 (Y2H) [PMID 17145710, 17353931]; THAP8 (IP) [PMID 16169070]; RBL1 (Y2H) [PMID 17145710]; PHLDA3 (Y2H) [PMID 17145710]; RGS2 (IP) [PMID 16169070]; EPB41 (Y2H) [PMID 17145710]
- Interacts with: EEF1A1 (IP) [PMID 16169070]; ASF1B (Y2H) [PMID 17145710, 17353931]; DYNC1I2 (Y2H) [PMID 17145710, 17353931]